An enzyme

[Reaction]
- a [protein]-L-lysine + 2-oxoglutarate + O2 = a [protein]-(3S)-3-hydroxy-L-lysine + succinate + CO2

[Reactions in KEGG]
- Protein lysine + 2-Oxoglutarate + Oxygen <=> [Protein]-(3S)-3-hydroxy-L-lysine + Succinate + CO2 (R12315)

[Substrates]
- [protein]-L-lysine; 2-oxoglutarate; O2

[Products]
- [protein]-(3S)-3-hydroxy-L-lysine; succinate; CO2

The enzyme described above: peptidyl-lysine (3S)-dioxygenase
EC 1.14.11.63
Class: Oxidoreductases > Acting on paired donors, with incorporation or reduction of molecular oxygen > With 2-oxoglutarate as one donor, and incorporation of one atom of oxygen into each donor
Systematic name: [protein]-L-lysine,2-oxoglutarate:oxygen oxidoreductase (3S-hydroxylating)
Also called: JMJD7 (gene name); Jumonji domain-containing protein 7; JmjC domain-containing protein 7

[Comment]
- Requires iron(II). The enzyme acts on specific lysine residues in its substrates, and is stereo-specific. The enzyme encoded by the human JMJD7 gene acts specifically on two related members of the translation factor family of GTPases, DRG1 and DRG2.

[Orthologs]
- peptidyl-lysine (3S)-dioxygenase / protease (JMJD7, K19219): human JMJD7; Arabidopsis AT3G45880

[History]
- EC 1.14.11.63 created 2019

[References]
- Markolovic S et al. The Jumonji-C oxygenase JMJD7 catalyzes (3S)-lysyl hydroxylation of TRAFAC GTPases. Nat Chem Biol 14:688-695 (2018) PMID:29915238
